Caption: Comparisons of mossy fiber structural and functional changes in female and male rats.A. A schematic illustrates the effects of mossy fiber transmission in an intact female rat when serum levels of estradiol are low, e.g., during diestrous 1 morning. The predominant effect at rest is inhibition of pyramidal cells by GABAergic neurons innervated by the filamentous extensions (Fil. Ext.) of mossy fiber axons. BDNF is low so it would have little effect under these conditions. Higher levels of BDNF (in B) would enhance glutamate release (+ sign) after release from the mossy fiber bouton and activation of presynaptic trkB receptors.B. When serum levels of estradiol have peaked during the estrous cycle, i.e., mid-morning of proestrus, increased BDNF is present in the large boutons innervating pyramidal cells, leading to a greater excitatory effect of mossy fiber transmission on pyramidal cells. Sprouting may also occur (arrows), increasing the excitation of the pyramidal cells.C. After ovariectomy, BDNF content decreases and glutamatergic transmission is relatively weak.D. The gonadectomized male rat is similar to the intact female rat because BDNF levels have increased. In this condition, sprouting is known to occur, leading to increased excitatory effects of mossy fiber transmission on pyramidal cells of area CA3.
Paper: Differential regulation of BDNF, synaptic plasticity and sprouting in the hippocampal mossy fiber pathway of male and female rats. Helen E. Scharfman, et al. Neuropharmacology. ;76(0 0):10.1016/j.neuropharm.2013.04.029. PMC3769475, F8
Pathway figure: Comparisons of mossy fiber structural and functional changes in female and male rats.A
